Reaction: thioredoxin dithiol + NADP(+) = trdox + NADPH
Not balanced or not checked.
Compounds:
- thioredoxin dithiol (MNXM155; chebi:15967)
- NADP(+) (MNXM5; chebi:58349), C21H25N7O17P3, charge -3, SMILES NC(=O)C1=CC=C[N+]([C@@H]2O[C@H](COP(=O)([O-])OP(=O)([O-])OC[C@H]3O[C@@H](N4C=NC5=C4N=CN=C5N)[C@H](OP(=O)([O-])[O-])[C@@H]3O)[C@@H](O)[C@H]2O)=C1
- trdox (MNXM729079; seedM:cpd11420), C10H13N4O4S2*4, charge 1, SMILES [*][NH2+][C@H]1CSSC[C@@H](C([*])=O)NC(=O)[C@H]([*])NC(=O)[C@H]([*])NC1=O
- NADPH (MNXM738702; chebi:57783), C21H26N7O17P3, charge -4, SMILES NC(=O)C1=CN([C@@H]2O[C@H](COP(=O)([O-])OP(=O)([O-])OC[C@H]3O[C@@H](N4C=NC5=C4N=CN=C5N)[C@H](OP(=O)([O-])[O-])[C@@H]3O)[C@@H](O)[C@H]2O)C=CC1

The same reaction in each source database:
- ModelSEED: NADPH + trdox = NADP + thioredoxin-dithiol

Names: Thioredoxin reductase 1; TRR1

Source identifiers: ModelSEED rxn13098
MetaNetX MNXR137353
